Class: G protein-coupled receptor

Ligands:
1. Endogenous: ADP (agonist, full agonist, selective; pKi 5.9; human; PMID 11196645)
2. Approved drug: cangrelor (antagonist; pIC50 9.4; human; PMID 12213051)
3. Approved drug: cangrelor (antagonist; pIC50 8.0; human; PMID 11502873)
4. Approved drug: ticagrelor (antagonist, selective; pKB 8.6; human; PMID 25186974)
5. Approved drug: ticagrelor (antagonist, selective; pKi 7.8; human; PMID 22984835)
6. Approved drug: ticagrelor (antagonist, selective; pKi 8.7; human; PMID 17827008)
7. 2MeSADP (agonist, full agonist, family selective; pKi 9.2; human; PMID 11196645)
8. ADPβS (agonist, full agonist, family selective; pIC50 8.6; human; PMID 11502873)
9. [3H]2MeSADP (agonist, full agonist; pIC50 7.5-9.6; human; PMID 11502873)
10. 2MeSAMP (antagonist; pIC50 5.4; human; PMID 11502873)
11. AR-C67085 (antagonist; pKd 8.2; human; PMID 23495690)
12. ARL66096 (antagonist, selective; pIC50 7.9; human; PMID 7582510, 7858849)
13. AZD1283 (antagonist, selective; pKi 8.0; human; PMID 24670650, 24215345)
14. AZD1283 (antagonist, selective; pIC50 8.5; human; PMID 24784220)
15. Ap4A (antagonist; pIC50 6.0; human; PMID 12815166)
16. BX 048 (antagonist; pIC50 6.5; human; PMID 18539312)
17. BX 667 (antagonist; pIC50 7.0; human; PMID 18539312)
18. INS49266 (antagonist; pIC50 6.3; human; PMID 18232657)
19. PSB-0702 (antagonist, selective; pIC50 7.7; human; PMID 19463000)
20. PSB-0739 (antagonist, selective; pKi 7.6; human; PMID 19463000)
21. PSB-0739 (antagonist, selective; pA2 9.8; human; PMID 19690189)
22. PSB-22219 (antagonist, selective; pKi 8.3; human; PMID 40367388)
23. R-138727 (antagonist; pIC50 4.7-5.7; human; PMID 16268477)
24. [3H]AZ12464237 (antagonist, selective; pKd 8.5; human; PMID 40179990)
25. [3H]PSB-0413 (antagonist; pKd 8.3-8.5; human; PMID 22892887, 16213725)
26. [3H]PSB-22219 (antagonist, selective; pKd 8.3; human; PMID 40367388)
27. [3H]PSB-22219 (antagonist, selective; pKd 8.3; rat)
28. [3H]PSB-22219 (antagonist, selective; pKd 6.6; mouse; PMID 40367388)
29. clopidogrel (active metabolite) (antagonist; pKi 6.9; human; PMID 15199474)
30. compound 20o [PMID: 22984835] (antagonist; pKi 8.1; human; PMID 22984835)
31. compound 4 [PMID: 22984835] (antagonist; pKi 6.9; human; PMID 22984835)
32. compound 4 [PMID: 23083103] (antagonist; pIC50 6.9; human; PMID 23083103)
33. compound 58l [PMID: 30843696] (antagonist; pIC50 6.5; human; PMID 30843696)
34. pCMBS (antagonist; pKi 5.9; human; PMID 15199474)
35. regrelor (antagonist; pIC50 8.0; human; PMID 18232657)
36. selatogrel (antagonist, selective; pKd 8.7; human; PMID 33427002, 40289379)
37. selatogrel (antagonist, selective; pIC50 9.0; human; PMID 26550844)

Rank order of potency: ADP>ATP (Human)

Target: P2Y12 receptor
Family: P2Y receptors
Genes: human P2RY12; mouse P2ry12; rat P2ry12